COL4A2 (Homo sapiens): relations recorded in Comparative Toxicogenomics Database
Gene-to-gene relations here were derived automatically, often by joining two papers through a shared chemical. They need not mean that one gene acts on the other.

COL4A2 has its expression controlled by COL4A2-AS1 [PMID 33656867]; COL4A2-AS2 [PMID 33656867]; TGFB1 [PMID 30165855].
COL4A2 has its state changed by AGL [PMID 24700805, 24802182]; AHR [PMID 8738555, 24802182]; DEK [PMID 24802182, 28558019]; ESR1 [PMID 24802182, 31520823]; FAM66C [PMID 24802182, 34418280]; FGF21 [PMID 15902306, 24802182]; G3BP1 [PMID 24802182, 35945655]; HNF1B [PMID 24802182, 32623698]; IGF1 [PMID 24802182, 29330302]; INS [PMID 3511099, 7956951, 8725009, 8895337, 9589670, 11162573 and 20 more]; KCND2 [PMID 24802182, 34418280]; LPL [PMID 20628023, 24802182]; MIR23B [PMID 24802182, 34418280]; NAT2 [PMID 24802182]; NR0B2 [PMID 22062806, 24802182]; NR1I2 [PMID 24204015, 24802182, 26616219]; NUPR1 [PMID 16822955, 24802182]; PKM [PMID 22574221, 24802182]; PON2 [PMID 16185677, 24802182]; PPARA [PMID 20404010, 24802182]; PPARG [PMID 24802182, 32623698]; RBP4 [PMID 24802182, 31228551]; RETN [PMID 14671216, 24802182]; RNASEL [PMID 24651439, 24802182]; SGK2 [PMID 24204015, 24802182].
COL4A2 has its state changed by SLC2A1 [PMID 21265952, 23615963, 24802182]; SLC5A1 [PMID 23927891, 24802182]; TNF [PMID 7956951, 20943792, 24802182]; YWHAZ [PMID 24802182, 35945655].
COL4A2 is affected by 17beta-estradiol [PMID 30165855]; 2-methylcholine [PMID 21179406]; 4,4'-sulfonyldiphenol [PMID 34186270]; 5-fluorouracil [PMID 15352031]; 8'-apo-beta,psi-caroten-8'-al [PMID 17034753]; 9-cis-retinoic acid [PMID 17034753]; Aflatoxin B2 alpha [PMID 30157460]; Arsenic [PMID 25304211]; Bisphenol B [PMID 34186270]; Copper [PMID 30911355]; Dasatinib [PMID 20579391]; Glucose [PMID 24802182]; S-(1,2-dichlorovinyl)-L-cysteine [PMID 35811015]; Silver [PMID 26014281]; acrylamide [PMID 32763439]; aflatoxin B1 [PMID 20106945, 27153756, 30157460]; all-trans-4-oxoretinoic acid [PMID 17034753]; all-trans-4-oxoretinol [PMID 17034753]; all-trans-retinoic acid [PMID 12875902, 16604517, 17034753, 23724009]; all-trans-retinol [PMID 17034753]; antimycin A [PMID 33512557]; atrazine [PMID 22378314]; benzo[a]pyrene [PMID 20106945, 21632981, 22610609, 30157460, 32417428]; benzo[e]pyrene [PMID 30157460]; beta-carotene [PMID 17034753].
COL4A2 is affected by bis(2-ethylhexyl) phthalate [PMID 31163220]; bisphenol A [PMID 31601247, 34186270, 37567409]; cadmium atom [PMID 29741670, 35301059]; cadmium dichloride [PMID 12160620, 12760830]; calcitriol [PMID 12875902]; carbamazepine [PMID 25979313]; chelator [PMID 30911355]; chromium(6+) [PMID 30690063]; cisplatin [PMID 20705681, 27392435]; cobalt dichloride [PMID 19376846]; copper(II) sulfate [PMID 19549813]; cyclosporin A [PMID 20106945, 27989131, 34681664]; deguelin [PMID 33512557]; dicrotophos [PMID 28302478]; dimethylarsinous acid [PMID 23487506]; doxorubicin [PMID 29803840]; isotretinoin [PMID 20436886]; ivermectin [PMID 32959892]; lead(0) [PMID 19921347]; methapyrilene [PMID 30157460]; nickel subsulfide [PMID 12760830]; paclitaxel [PMID 19682730, 20705681]; paracetamol [PMID 29067470]; potassium chromate [PMID 22714537]; rotenone [PMID 33512557].
COL4A2 is affected by sodium arsenite [PMID 22714537]; sodium dichromate [PMID 12760830]; temozolomide [PMID 31758290]; tert-butyl hydroperoxide [PMID 15336504]; testosterone enanthate [PMID 17440010]; triclosan [PMID 34681664]; valproic acid [PMID 28001369, 29154799, 29427782].